Piperine depresses the progression of migration by downregulating the Akt/mTOR/MMP-9 signaling pathway in DU145 cells
Piperine depresses the migration progression via downregulating the Akt/mTOR/MMP-9 signaling pathway in DU145 cells. Yuan Zeng, et al. Mol Med Rep. 2018 May;17(5):6363-6370. PMC5928620, F7

Piperine depresses the progression of migration by downregulating the Akt/mTOR/MMP-9 signaling pathway in DU145 cells. The piperine-induced downregulation of Akt/mTOR signaling, was combined with the inhibition of MMP-9 expression and thus, cell migration. Akt, protein kinase B; MMP-9, matrix metalloproteinase-9; mTOR, mammalian target of rapamycin.

Possible Homo sapiens genes, matched automatically to the figure's text: AKT3, AKT1, AKT2, MMP9, MTOR
